Terbumeton
KEGG compound C18768

[Properties]
Formula: C10H19N5O
Exact mass: 225.1590
Mol weight: 225.29

[Classification]
Pesticides > Pesticides > Herbicides > Triazine herbicides

[Cross-references]
CAS: 33693-04-8
PubChem: 124489442
